OptFlux repository model iMH805_775: Arginine and Proline Metabolism
Organism: Saccharomyces cerevisiae
37 reactions.

reaction | equation | compartment | EC | gene rule | PMID
amidase | 4-Guanidinobutanamide + H2O <=> 4-Guanidinobutanoate + Ammonium | cytoplasm | - | - | -
amidase | 4-Guanidinobutanamide + H2O <=> 4-Guanidinobutanoate + Ammonium | cytoplasm | 3.5.1.4 | - | -
carbamoyl-phosphate synthase (glutamine-hydrolysing) | 2 ATP + L-Glutamine + H2O + Bicarbonate <=> 2 ADP + Carbamoyl phosphate + L-Glutamate + 2 H+ + Phosphate | cytoplasm | 6.3.5.5 | - | -
ornithine carbamoyltransferase | Carbamoyl phosphate + Ornithine <=> L-Citrulline + H+ + Phosphate | cytoplasm | 2.1.3.3 | - | -
argininosuccinate synthase | L-Aspartate + ATP + L-Citrulline <=> AMP + N(omega)-(L-Arginino)succinate + H+ + Diphosphate | cytoplasm | 6.3.4.5 | - | -
argininosuccinate lyase | N(omega)-(L-Arginino)succinate <=> L-Arginine + Fumarate | cytoplasm | 4.3.2.1 | - | -
arginase | L-Arginine + H2O <=> Ornithine + Urea | cytoplasm | 3.5.3.1 | - | -
Ornithine Decarboxylase | H+ + Ornithine <=> CO2 + Putrescine | cytoplasm | 4.1.1.17 | - | -
spermidine synthase | S-Adenosylmethioninamine + Putrescine <=> 5-Methylthioadenosine + H+ + Spermidine | cytoplasm | 2.5.1.16 | - | -
deoxyhypusine synthase, cytosolic/mitochondrial | H2O [cytoplasm] + Spermidine [cytoplasm] + Ubiquinone-6 [mitochondrion] <=> 1,3-Diaminopropane [cytoplasm] + 4-Aminobutanal [cytoplasm] + Ubiquinol-6 [mitochondrion] | several | 2.5.1.46 | - | -
spermine synthase | S-Adenosylmethioninamine + Spermidine <=> 5-Methylthioadenosine + H+ + Spermine | cytoplasm | 2.5.1.22 | - | -
ornithine transaminase | 2-Oxoglutarate + Ornithine <=> L-Glutamate + L-Glutamate 5-semialdehyde | cytoplasm | 2.6.1.13 | - | -
L-erythro-4-Hydroxyglutamate:2-oxoglutarate aminotransferase | 2-Oxoglutarate + L-erythro-4-Hydroxyglutamate <=> 4-Hydroxy-2-oxoglutarate + L-Glutamate | cytoplasm | 2.6.1.1 | - | -
glutamate 5-kinase | ATP + L-Glutamate <=> ADP + L-Glutamate 5-phosphate | cytoplasm | - | - | -
glutamate-5-semialdehyde dehydrogenase | L-Glutamate 5-phosphate + H+ + NADPH <=> L-Glutamate 5-semialdehyde + NADP+ + Phosphate | cytoplasm | 1.2.1.41 | - | -
L-glutamate 5-semialdehyde dehydratase | L-Glutamate 5-semialdehyde <=> 1-Pyrroline-5-carboxylate + H+ + H2O | cytoplasm | - | - | -
pyrroline-5-carboxylate reductase | 1-Pyrroline-5-carboxylate + 2 H+ + NADPH <=> NADP+ + L-Proline | cytoplasm | 1.5.1.2 | - | -
glutamate-5-semialdehyde dehydrogenase | L-Glutamate 5-phosphate + H+ + NADH <=> L-Glutamate 5-semialdehyde + NAD+ + Phosphate | cytoplasm | 1.2.1.41 | - | -
glutamate 5-kinase | ATP + L-Glutamate <=> ADP + L-Glutamate 5-phosphate | cytoplasm | 2.7.2.11 | - | -
carbamoyl-phosphate synthase (glutamine-hydrolysing) | 2 ATP + L-Glutamine + H2O + Bicarbonate <=> 2 ADP + Carbamoyl phosphate + L-Glutamate + 2 H+ + Phosphate | cytoplasm | 6.3.5.5 | - | -
L-erythro-4-Hydroxyglutamate:2-oxoglutarate aminotransferase, peroxisomal | 2-Oxoglutarate + L-erythro-4-Hydroxyglutamate <=> 4-Hydroxy-2-oxoglutarate + L-Glutamate | peroxisome | 2.6.1.1 | - | -
L-glutamate 5-semialdehyde dehydratase,, mitochondrial | L-Glutamate 5-semialdehyde <=> 1-Pyrroline-5-carboxylate + H+ + H2O | mitochondrion | - | - | -
proline oxidase (NAD), mitochondrial | NAD+ + L-Proline <=> 1-Pyrroline-5-carboxylate + 2 H+ + NADH | mitochondrion | 1.5.99.8 | - | -
L-hydroxyproline reductase (NAD) | L-1-Pyrroline-3-hydroxy-5-carboxylate + 2 H+ + NADH <=> trans-4-Hydroxy-L-proline + NAD+ | cytoplasm | 1.5.1.2 | - | -
L-hydroxyproline reductase (NADP) | L-1-Pyrroline-3-hydroxy-5-carboxylate + 2 H+ + NADPH <=> trans-4-Hydroxy-L-proline + NADP+ | cytoplasm | 1.5.1.2 | - | -
L-hydroxyproline dehydrogenase (NAD), mitochondrial | trans-4-Hydroxy-L-proline + NAD+ <=> L-1-Pyrroline-3-hydroxy-5-carboxylate + 2 H+ + NADH | mitochondrion | 1.5.1.12 | - | -
L-hydroxyproline dehydrogenase (NADP), mitochondrial | trans-4-Hydroxy-L-proline + NADP+ <=> L-1-Pyrroline-3-hydroxy-5-carboxylate + 2 H+ + NADPH | mitochondrion | 1.5.1.12 | - | -
L-1-pyrroline-3-hydroxy-5-carboxylate dehydrogenase | L-1-Pyrroline-3-hydroxy-5-carboxylate + 2 H2O + NAD+ <=> L-erythro-4-Hydroxyglutamate + H+ + NADH | mitochondrion | 1.5.1.12 | - | -
L-4-hydroxyglutamate semialdehyde dehydrogenase, mitochondrial | L-4-Hydroxyglutamate semialdehyde + H2O + NAD+ <=> L-erythro-4-Hydroxyglutamate + 2 H+ + NADH | mitochondrion | 1.5.1.12 | - | -
L-erythro-4-Hydroxyglutamate:2-oxoglutarate aminotransferase, mitochondrial | 2-Oxoglutarate + L-erythro-4-Hydroxyglutamate <=> 4-Hydroxy-2-oxoglutarate + L-Glutamate | mitochondrion | 2.6.1.1 | - | -
N-acteylglutamate synthase, mitochondrial | Acetyl-CoA + L-Glutamate <=> N-Acetyl-L-glutamate + CoA + H+ | mitochondrion | 2.3.1.35 | - | -
acetylglutamate kinase, mitochondrial | N-Acetyl-L-glutamate + ATP <=> N-Acetyl-L-glutamyl 5-phosphate + ADP | mitochondrion | 1.2.1.38 | - | -
N-acetyl-g-glutamyl-phosphate reductase, mitochondrial | N-Acetyl-L-glutamyl 5-phosphate + H+ + NADPH <=> N-Acetyl-L-glutamate 5-semialdehyde + NADP+ + Phosphate | mitochondrion | 1.2.1.38 | - | -
acteylornithine transaminase, mitochondrial | N-Acetyl-L-glutamate 5-semialdehyde + L-Glutamate <=> N2-Acetyl-L-ornithine + 2-Oxoglutarate | mitochondrion | 2.6.1.11 | - | -
ornithine transacetylase, mitochondrial | N2-Acetyl-L-ornithine + L-Glutamate <=> N-Acetyl-L-glutamate + Ornithine | mitochondrion | 2.3.1.35 | - | -
N-acteylglutamate synthase, mitochondrial | Acetyl-CoA + L-Glutamate <=> N-Acetyl-L-glutamate + CoA + H+ | mitochondrion | - | - | -
L-1-Pyrroline-3-hydroxy-5-carboxylate spontaneous conversion to L-4-Hydroxyglutamate semialdehyde, mitochondrial | L-1-Pyrroline-3-hydroxy-5-carboxylate + H+ + H2O <=> L-4-Hydroxyglutamate semialdehyde | mitochondrion | - | - | -